Organism: Drosophila yakuba (Fruit fly)

Member: Elongation factor G, mitochondrial, gene mEFG1, UniProt B4NZM7
  Location: Mitochondrion
  Function: Mitochondrial GTPase that catalyzes the GTP-dependent ribosomal translocation step during translation elongation. During this step, the ribosome changes from the pre-translocational (PRE) to the post-translocational (POST) state as the newly formed A-site-bound peptidyl-tRNA and P-site-bound deacylated tRNA move to the P and E sites, respectively. Catalyzes the coordinated movement of the two tRNA molecules, the mRNA and conformational changes in the ribosome. Essential during development as it acts as a retrograde signal from mitochondria to the nucleus to slow down cell proliferation if mitochondrial energy output is low (By similarity).
  Evidence for the pathway: by sequence model

Pathway: polypeptide chain elongation (protein biosynthesis) in Drosophila yakuba (Fruit fly).
